Relations of Homo sapiens HBQ1 in Comparative Toxicogenomics Database, through Pathway Commons

HBQ1 is affected by N-methyl-4-phenylpyridinium [PMID 24810058]; Resveratrol [PMID 23557933]; aldehyde [PMID 25014914]; benzo[a]pyrene [PMID 27901495]; bis(2-ethylhexyl) phthalate [PMID 28412506]; butanal [PMID 26079696]; cisplatin [PMID 27392435]; disodium selenite [PMID 18175754]; paracetamol [PMID 22230336]; pentanal [PMID 26079696]; perfluorobutyric acid [PMID 36251517]; perfluorooctanoic acid [PMID 36251517]; propanal [PMID 26079696]; rotenone [PMID 29955902]; tebuconazole [PMID 30458266]; thapsigargin [PMID 22378314]; tunicamycin [PMID 22378314]; urethane [PMID 28818685]; valproic acid [PMID 25979313, 28001369, 29154799].